Organism: Burkholderia
Source: RegPrecise 3
Regulator type: Transcription factor
Regulation mode: repressor
Genomes: Burkholderia xenovorans LB400 (12 genes); Burkholderia phymatum STM815 (12 genes)
Most common sites: GTTGACGATAACGTAAAC, CTTGACGTTTACGGAAAG, ATTGACGCTTACGTAAAT, ATTGACGCATACGTCAAT

Regulated gene orthologs, most conserved first:
- liuR (Predicted transcriptional regulator LiuR of leucine degradation pathway, MerR family): 2 of 2 genomes (Bxe_A4252, Bphy_0181)
- aceK (Isocitrate dehydrogenase phosphatase (EC 2.7.11.5)/kinase (EC 3.1.3.-)): 2 of 2 genomes (Bxe_A4253, Bphy_0180)
- cah (Carbonic anhydrase (EC 4.2.1.1)): 2 of 2 genomes (Bxe_A4254, Bphy_0179)
- ivdA (Acetyl-CoA C-acyltransferase (EC 2.3.1.16)): 2 of 2 genomes (Bxe_A4255, Bphy_0178)
- ivdC (Isovaleryl-CoA dehydrogenase (EC 1.3.99.10)): 2 of 2 genomes (Bxe_A4257, Bphy_0176)
- liuA (Isovaleryl-CoA dehydrogenase (EC 1.3.99.10); Acyl-CoA dehydrogenase, short-chain specific (EC 1.3.99.2)): 2 of 2 genomes (Bxe_B0960, Bphy_3562)
- liuB (Methylcrotonyl-CoA carboxylase carboxyl transferase subunit (EC 6.4.1.4)): 2 of 2 genomes (Bxe_B0961, Bphy_3561)
- liuC (Methylglutaconyl-CoA hydratase (EC 4.2.1.18)): 2 of 2 genomes (Bxe_B0962, Bphy_3560)
- liuD (Methylcrotonyl-CoA carboxylase biotin-containing subunit (EC 6.4.1.4)): 2 of 2 genomes (Bxe_B0963, Bphy_3559)
- aacS (Acetoacetyl-CoA synthetase [leucine] (EC 6.2.1.16)): 2 of 2 genomes (Bxe_A0042, Bphy_3025)

Regulog: LiuR - Burkholderia
Biological process: Branched-chain amino acid degradation
Regulator family: MerR
